Target: REV3L
Organism: Homo sapiens
Identifier: O60673
Protein name: DNA polymerase zeta catalytic subunit

Regulation collected from pathway and interaction resources:
- REV1 (Translesion synthesis protein REV1) activates REV3L [HINT, HPRD, SPIKE; PMID 22303021, 30111544, 15189446, 18953031]
- CHEK2 (Serine/threonine-protein kinase Chk2) acts on REV3L [PhosphoSite, iPTMnet; PMID 18622427]
- PCNA (DNA sliding clamp PCNA) activates REV3L [SPIKE; PMID 19806028]
- TP53 (Cellular tumor antigen p53) activates REV3L [SPIKE; PMID 16980608]
- Signalling regulators without a cited paper, each activates REV3L: DCLRE1A+ERCC1+ERCC4 [KEGG-MEDICUS]
- AR (Androgen receptor) regulates transcription of REV3L [HTRIdb; PMID 20610535]
- FOXP3 (Forkhead box protein P3) regulates transcription of REV3L [HTRIdb; PMID 20554955]
- TP53 (Cellular tumor antigen p53) induces transcription of REV3L [HOCOMOCO, HTRI, HTRIdb, JASPAR, ReMap, DoRothEA confidence B; PMID 16980608]
- Transcription factors without a cited paper, each regulates transcription of REV3L: STAT1 [PAZAR, RegNetwork, TRED, DoRothEA confidence A]
- hsa-miR-25-3p targets the mRNA of REV3L [miRTarBase; PMID 22349819]
- hsa-miR-32-5p targets the mRNA of REV3L [miRTarBase; PMID 22349819]
- Small molecules without a cited paper, each acts on REV3L: 3385, 60953 [CancerDrugsDB]
- Phosphorylation at Ser1075 by CHEK2 [PhosphoSite]
- Binding partners, no direction known: MAD2L1 [HINT, MPPI; PMID 10660610, 20088965]; MAD2L2 [BioGRID, HINT, HPRD, IntAct, Lit-BM-17, MPPI, SPIKE; PMID 20054135, 10660610, 11485998, 20088965, 20164194, 22303021, 22828282, 22859296, 23143872, 30111544, 33314657, 21926160]

Intercellular roles and location: intracellular